ZDB-PUB-200626-19 enabled by dnmt1 Drer
Organism: Danio rerio
Type: Gene Ontology causal activity model
Gene products: dnmt1

Activities:
1. activity of dnmt1 [mutant phenotype: PMID 32585597]
   is causally upstream of or within T cell differentiation in thymus [mutant phenotype: PMID 32585597]
2. activity of dnmt1 [mutant phenotype: PMID 32585597]
   is causally upstream of or within B cell differentiation [mutant phenotype: PMID 32585597]
3. DNA (cytosine-5-)-methyltransferase activity, acting on CpG substrates, enabled by dnmt1 [mutant phenotype: PMID 32585597]